Automatic matches of the figure's words to Homo sapiens gene names (unchecked): CGAS, NLRP3, AIM2, BNIP3

Caption: Dynamic regulation of mitochondrial damage and quality control in atherosclerosis. When external stimuli such as oxidative stress and oxLDL induce mitochondrial damage, damaged mitochondria release substances including mtDNA. These molecules can activate innate immunity-related pathways, such as those mediated by TLR4, cGAS, NLRP3, and AIM2, thereby leading to endothelial injury, plaque destabilization, plaque progression, and plaque disruption, which collectively drive the progression of atherosclerosis. In contrast, mitophagy exerts its effects through pathways such as the PINK1-Parkin pathway, autophagic receptors (e.g. NIX, BNIP3), and MDVs to clear damaged mitochondria, reduce the release of pro-inflammatory signals, alleviate inflammation, promote plaque stabilization, and decrease foam cell formation, thereby mitigating the onset and development of atherosclerosis. The image was generated with full licensed BioRender.com
Paper: Mitochondrial homeostasis: the central hub governing the progression of atherosclerosis. Hao Liu, et al. Precis Clin Med. 2026 Jun;9(2). PMC13070710, F4
Pathway figure: Dynamic regulation of mitochondrial damage and quality control in atherosclerosis
